Data on one enzyme class from the literature (BRENDA)
Reaction: 4-hydroxymuconic semialdehyde + NAD+ + H2O = maleylacetate + NADH + 2 H+

Reaction and mechanism:
- 4-hydroxymuconic semialdehyde + NAD+ + H2O = maleylacetate + NADH + H+ (catalytic mechanism involving residues Glu247 and Cys281); Pseudomonas sp. WBC-3 [Su 2013]

Natural substrates and products:
- 4-hydroxymuconic semialdehyde + NAD+ + H2O -> maleylacetate + NADH (conversion of hydroquinone to beta-ketoadipic acid via 4-hydroxymuconic semialdehyde and maleyl acetic acid); Moraxella sp. [Spain 1991]
- 4-hydroxymuconic semialdehyde + NAD+ + H2O -> maleylacetate + NADH + 2 H+; Pseudomonas sp. WBC-3 [Su 2013]

Substrates and products:
- 4-hydroxymuconic semialdehyde + NAD+ + H2O -> maleylacetate + NADH + 2 H+; Pseudomonas sp., Pseudomonas sp. 1-7, Sphingomonas sp., Sphingomonas sp. TTNP3 [Zhang 2012, Kolvenbach 2012]
- 4-hydroxymuconic semialdehyde + NAD+ + H2O -> maleylacetate + NADH + H+; Pseudomonas fluorescens, Pseudomonas fluorescens ACB [Moonen 2008]

Cofactors:
- NAD+; Pseudomonas fluorescens, Pseudomonas sp. [Moonen 2008, Zhang 2012]
- NAD+ (NAD+ is situated in a cleft of PnpE. The cofactor binding site is composed of two pockets. The adenosine and the first ribose group of NAD bind in one pocket and the nicotinamide ring in the other. Six amino acids, C281, E247, Q210, W148, I146 and K172, interact with the cofactor); Pseudomonas sp. WBC-3 [Su 2013]
- NAD+ (can not be replaced by NADP+, NADH or NADPH); Moraxella sp. [Spain 1991]

Metals and ions:
- Ba2+ (5 mM chloride salt, 123.3% activity compared to untreated control); Pseudomonas sp. [Zhang 2012]
- Cd2+ (5 mM sulfate salt, 58.9% activity compared to untreated control); Pseudomonas sp. [Zhang 2012]
- Co2+ (5 mM chloride salt, 147.1% activity compared to untreated control); Pseudomonas sp. [Zhang 2012]
- Cu2+ (5 mM chloride salt, 110.2% activity compared to untreated control); Pseudomonas sp. [Zhang 2012]
- Fe2+ (5 mM chloride salt, 39.5% activity compared to untreated control); Pseudomonas sp. [Zhang 2012]
- Fe3+ (5 mM chloride salt, 187.4% activity compared to untreated control); Pseudomonas sp. [Zhang 2012]
- K+ (5 mM chloride salt, 95.7% activity compared to untreated control); Pseudomonas sp. [Zhang 2012]
- Mg2+ (5 mM chloride salt, 138.1% activity compared to untreated control); Pseudomonas sp. [Zhang 2012]
- Mn2+ (5 mM chloride salt, 186.1% activity compared to untreated control); Pseudomonas sp. [Zhang 2012]
- Na+ (5 mM chloride salt, 88.2% activity compared to untreated control); Pseudomonas sp. [Zhang 2012]
- Ni2+ (5 mM chloride salt, 183.9% activity compared to untreated control); Pseudomonas sp. [Zhang 2012]
- Zn2+ (5 mM chloride salt, 145.9% activity compared to untreated control); Pseudomonas sp. [Zhang 2012]

Inhibitors (-):
- EDTA (5 mM, 83.2% activity compared to untreated control); Pseudomonas sp. [Zhang 2012]
- SDS (5 mM, 81.6% activity compared to untreated control); Pseudomonas sp. [Zhang 2012]

Specific activity:
- 0.0006 µmol/min/mg (uninduced cells, pH 7.0, temperature not specified in the publication); Sphingomonas sp. [Kolvenbach 2012]
- 0.0025 µmol/min/mg (hydroquinone-induced cells, pH 7.0, temperature not specified in the publication); Sphingomonas sp. [Kolvenbach 2012]
- 0.0031 µmol/min/mg (nonylphenol-induced cells, pH 7.0, temperature not specified in the publication); Sphingomonas sp. [Kolvenbach 2012]
- 0.44 µmol/min/mg (purified recombinant His6-PdcG enzyme, pH 8.0 at 50°C); Pseudomonas sp. [Zhang 2012]

Function:
- highly conserved residues C281 and E247 are identified to be critical for its catalytic activity, and flexible docking studies of the enzyme-substrate system predict the interactions between PnpE and its substrate 4-hydroxymuconic semialdehyde, flexible docking of substrate to PnpE, molecular docking analysis, overview; Pseudomonas sp. WBC-3 [Su 2013]
- metabolism (HqdC gene is part of a gene cluster associated with hydroquinone degradation into 3-oxoadipate); Sphingomonas sp. [Kolvenbach 2012]
- metabolism (enzyme is part of the degradation pathway of 4-nitrophenol which is a priority environmental pollutant); Pseudomonas sp. [Zhang 2012]
- physiological function (the pnpE-encoded enzyme gamma-hydroxymuconic semialdehyde dehydrogenase catalyzes the reduction of 4-hydroxymuconic semialdehyde to maleylacetate in Pseudomonas sp. strain WBC-3, playing a key role in the catabolism of toxic para-nitrophenol to Krebs cycle intermediates); Pseudomonas sp. WBC-3 [Su 2013]

Expression:
- up-regulated (by 0.5 mM hydroquinone and by 0.5 mM nonylphenol); Sphingomonas sp. [Kolvenbach 2012]

Source tissue:
- cell culture; Moraxella sp. [Spain 1991]

Variants:
- C281A (site-directed mutagenesis); Pseudomonas sp. WBC-3 [Su 2013]
- E247K (site-directed mutagenesis); Pseudomonas sp. WBC-3 [Su 2013]
- F150A (site-directed mutagenesis); Pseudomonas sp. WBC-3 [Su 2013]
- F154A (site-directed mutagenesis); Pseudomonas sp. WBC-3 [Su 2013]
- F447A (site-directed mutagenesis); Pseudomonas sp. WBC-3 [Su 2013]
- H275E (site-directed mutagenesis); Pseudomonas sp. WBC-3 [Su 2013]
- I282D (site-directed mutagenesis); Pseudomonas sp. WBC-3 [Su 2013]
- N149A (site-directed mutagenesis); Pseudomonas sp. WBC-3 [Su 2013]
- W157A (site-directed mutagenesis); Pseudomonas sp. WBC-3 [Su 2013]

Subunits:
- the monomer of PnpE has the typical structural organization betaalphabeta of the ALDH family, with 17 beta-strands and 14 alpha-helices, the secondary structures belong to three domains: a substrate binding domain, a cofactor binding domain, and an oligomerization domain mediating protein dimerization. The substrate binding domain consists of a central six-stranded beta-sheet and six alpha-helices, while the cofactor binding domain contains a nine-stranded beta-sheet and seven alpha-helices, structure, overview; Pseudomonas sp. WBC-3 [Su 2013]

Molecular weight:
- 52000 Da (recombinant His6-PdcG by SDS-PAGE); Pseudomonas sp. [Zhang 2012]
- 52400 Da; Pseudomonas fluorescens [Moonen 2008]
- 53500 Da (calculated from sequence); Sphingomonas sp. [Kolvenbach 2012]

pH optimum:
- 8; Pseudomonas sp. [Zhang 2012]
- 8 (assay at); Pseudomonas sp. WBC-3 [Su 2013]

pH range:
- 5-10; Pseudomonas sp. [Zhang 2012]

Temperature optimum:
- 25 °C (assay at); Pseudomonas sp. WBC-3 [Su 2013]
- 50 °C; Pseudomonas sp. [Zhang 2012]

Temperature range:
- 20-70 °C; Pseudomonas sp. [Zhang 2012]

pH stability:
- 3-10 (18% activity after 30 min at pH 3.0, and 75% activity after 30 min at pH 10.0); Pseudomonas sp. [Zhang 2012]

Thermal stability:
- purified enzyme retains 65% activity after 20 min at 60°C; Pseudomonas sp. [Zhang 2012]

Crystal structure:
- purified recombinant enzyme PnpE in apo-form or in complex with NAD+, sitting drop vapor diffusion technique, 10 mg/ml apo-enzyme from 20% w/v PEG 3350, and 0.2 M KNO3 at 20°C, 10 mg/ml NAD+-complexed enzyme from 0.1 M bicine, pH 8.5, 20% PEG 10000, and 1 mM NAD+, X-ray diffraction structure determination and analysis at 2.7-3.1 A resolution, molecular replacement method using bovine mitochondrial aldehyde dehydrogenase, PDB ID 1A4Z, as the search model; Pseudomonas sp. WBC-3 [Su 2013]

Cloning:
- gene pnpE, recombinant expression of His-tagged wild-type and mutant enzymes in Escherichia coli strain BL21(DE3); Pseudomonas sp. WBC-3 [Su 2013]
- HqdC expression in Escherichia coli BL21-DE3 cells; Sphingomonas sp. [Kolvenbach 2012]
- PdcG with His6 tag inserted into expression vectors pET30a and expressed in Escherichia coli BL21 (DE3) cells; Pseudomonas sp. [Zhang 2012]

Purification:
- His6-PdcG by Ni2+-NTA affinity chromatography; Pseudomonas sp. [Zhang 2012]
- recombinant His-tagged wild-type and mutant enzymes from Escherichia coli strain BL21(DE3) by nickel affinity and anion exchange chromatography, followed by gel filtration; Pseudomonas sp. WBC-3 [Su 2013]

Application:
- HapE shows 45% sequence identity with CymC, a p-cumic aldehyde dehydrogenase, from Pseudomonas putida; Pseudomonas fluorescens [Moonen 2008]

Enzyme: EC 1.2.1.61: 4-hydroxymuconic-semialdehyde dehydrogenase.
Class: Oxidoreductases > Acting on the aldehyde or oxo group of donors > With NAD+ or NADP+ as acceptor
Synonyms: 4-HS dehydrogenase, 4-hydroxymuconic semialdehyde dehydrogenase, gamma-hydroxymuconic semialdehyde dehydrogenase, hAPE, HqdC, NAD dependent gamma-hydroxymuconic semialdehyde dehydrogenase, PdcG, pnpE
KEGG pathways: Chlorocyclohexane and chlorobenzene degradation; Microbial metabolism in diverse environments
MetaCyc pathways: 4-hydroxyacetophenone degradation; 4-nitrophenol degradation I
Protein:
- Moraxella sp., Pseudomonas fluorescens, Pseudomonas fluorescens ACB [Spain 1991, Moonen 2008]
- isolated from methyl parathion polluted activated sludge; Pseudomonas sp., Pseudomonas sp. 1-7 [Zhang 2012]
- hqdC (F8TW85); Sphingomonas sp., Sphingomonas sp. TTNP3 [Kolvenbach 2012]
- pnpE (C1I208); Pseudomonas sp. WBC-3 [Su 2013]
Names used:
- 4-HS dehydrogenase; Pseudomonas sp. [Zhang 2012]
- 4-hydroxymuconic semialdehyde dehydrogenase; Pseudomonas fluorescens, Pseudomonas sp., Sphingomonas sp. [Moonen 2008, Zhang 2012, Kolvenbach 2012]
- gamma-hydroxymuconic semialdehyde dehydrogenase; Pseudomonas sp. WBC-3 [Su 2013]
- hAPE; Pseudomonas fluorescens [Moonen 2008]
- HqdC; Sphingomonas sp. [Kolvenbach 2012]
- NAD dependent gamma-hydroxymuconic semialdehyde dehydrogenase; Pseudomonas sp. WBC-3 [Su 2013]
- PdcG; Pseudomonas sp. [Zhang 2012]
- pnpE; Pseudomonas sp. WBC-3 [Su 2013]

References:
[Spain 1991] Spain, J.C.; Gibson, D.T. Pathway for biodegradation of p-nitrophenol in a Moraxella sp. (1991), Appl. Environ. Microbiol., 57, 812-819.
[Moonen 2008] Moonen, M.J.; Kamerbeek, N.M.; Westphal, A.H.; Boeren, S.A.; Janssen, D.B.; Fraaije, M.W.; van Berkel, W.J. Elucidation of the 4-hydroxyacetophenone catabolic pathway in Pseudomonas fluorescens ACB (2008), J. Bacteriol., 190, 5190-5198.
[Zhang 2012] Zhang, S.; Sun, W.; Xu, L.; Zheng, X.; Chu, X.; Tian, J.; Wu, N.; Fan, Y. Identification of the para-nitrophenol catabolic pathway, and characterization of three enzymes involved in the hydroquinone pathway, in Pseudomonas sp. 1-7 (2012), BMC Microbiol., 12, 27.
[Kolvenbach 2012] Kolvenbach, B.A.; Dobrowinski, H.; Fousek, J.; Vlcek, C.; Schaeffer, A.; Gabriel, F.L.; Kohler, H.P.; Corvini, P.F. An unexpected gene cluster for downstream degradation of alkylphenols in Sphingomonas sp. strain TTNP3 (2012), Appl. Microbiol. Biotechnol., 93, 1315-1324.
[Su 2013] Su, J.; Zhang, C.; Zhang, J.J.; Wei, T.; Zhu, D.; Zhou, N.-Y.; Gu, Lc. Crystal structure of the gamma-hydroxymuconic semialdehyde dehydrogenase from Pseudomonas sp. strain WBC-3, a key enzyme involved in para-Nitrophenol degradation (2013), BMC Struct. Biol., 13, 30 .